L-arginine biosynthesis in Escherichia coli O157:H7

Class: Amino-acid biosynthesis

Regulator: Arginine repressor, gene argR (Z4596), UniProt P0A6D1
  Location: Cytoplasm
  Function: Regulates arginine biosynthesis genes.

Sub-pathway: L-ornithine from N(2)-acetyl-L-ornithine (linear)
Step 1 of 1: Acetylornithine deacetylase, gene argE (Z5515), UniProt Q8X742, EC 3.5.1.16
  N(2)-acetyl-L-ornithine + H2O = L-ornithine + acetate [RHEA:15941]
  Cofactors: Zn(2+), Co(2+), glutathione
  Location: Cytoplasm
  Evidence for the pathway: by sequence model

Sub-pathway: N(2)-acetyl-L-ornithine from L-glutamate
Step 1 of 4: Amino-acid acetyltransferase, gene argA (Z4135), UniProt P0A6C7, EC 2.3.1.1
  L-glutamate + acetyl-CoA = N-acetyl-L-glutamate + CoA + H(+) [RHEA:24292]
  Location: Cytoplasm
Step 2 of 4: Acetylglutamate kinase, gene argB (Z5517), UniProt P0A6C9, EC 2.7.2.8
  N-acetyl-L-glutamate + ATP = N-acetyl-L-glutamyl 5-phosphate + ADP [RHEA:14629]
  Location: Cytoplasm
  Function: Catalyzes the ATP-dependent phosphorylation of N-acetyl-L-glutamate.
  Evidence for the pathway: by sequence model
Step 3 of 4: N-acetyl-gamma-glutamyl-phosphate reductase, gene argC (Z5516), UniProt Q8X732, EC 1.2.1.38
  N-acetyl-L-glutamate 5-semialdehyde + phosphate + NADP(+) = N-acetyl-L-glutamyl 5-phosphate + NADPH + H(+) [RHEA:21588]
  Location: Cytoplasm
  Evidence for the pathway: by sequence model
Step 4 of 4: Acetylornithine/succinyldiaminopimelate aminotransferase, gene argD (Z4720), UniProt Q8X4S6, EC 2.6.1.11, 2.6.1.17
  N(2)-acetyl-L-ornithine + 2-oxoglutarate = N-acetyl-L-glutamate 5-semialdehyde + L-glutamate [RHEA:18049]
  N-succinyl-(2S,6S)-2,6-diaminopimelate + 2-oxoglutarate = (S)-2-succinylamino-6-oxoheptanedioate + L-glutamate [RHEA:11960]
  Cofactors: pyridoxal 5'-phosphate
  Location: Cytoplasm
  Evidence for the pathway: by sequence model

Sub-pathway: carbamoyl phosphate from bicarbonate
Step 1 of 1: Carbamoyl phosphate synthase small chain, gene carA (Z0037), UniProt P0A6F2, EC 6.3.5.5
  hydrogencarbonate + L-glutamine + 2 ATP + H2O = carbamoyl phosphate + L-glutamate + 2 ADP + phosphate + 2 H(+) [RHEA:18633]
  L-glutamine + H2O = L-glutamate + NH4(+) [RHEA:15889]
  Function: Small subunit of the glutamine-dependent carbamoyl phosphate synthetase (CPSase). CPSase catalyzes the formation of carbamoyl phosphate from the ammonia moiety of glutamine, carbonate, and phosphate donated by ATP, constituting the first step of 2 biosynthetic pathways, one leading to arginine and/or urea and the other to pyrimidine nucleotides. The small subunit (glutamine amidotransferase) binds and cleaves glutamine to supply the large subunit with the substrate ammonia.
  Evidence for the pathway: by sequence model
Step 1 of 1: Carbamoyl phosphate synthase large chain, gene carB (Z0038), UniProt P63737, EC 6.3.4.16, 6.3.5.5
  hydrogencarbonate + L-glutamine + 2 ATP + H2O = carbamoyl phosphate + L-glutamate + 2 ADP + phosphate + 2 H(+) [RHEA:18633]
  hydrogencarbonate + NH4(+) + 2 ATP = carbamoyl phosphate + 2 ADP + phosphate + 2 H(+) [RHEA:18029]
  Cofactors: Mg(2+), Mn(2+)
  Evidence for the pathway: by sequence model

Sub-pathway: L-arginine from L-ornithine and carbamoyl phosphate
Step 1 of 3: Ornithine carbamoyltransferase, gene argI (Z5866), UniProt Q8XCB8, EC 2.1.3.3
  carbamoyl phosphate + L-ornithine = L-citrulline + phosphate + H(+) [RHEA:19513]
  Location: Cytoplasm
  Evidence for the pathway: by sequence model
Step 2 of 3: Argininosuccinate synthase, gene argG (Z4534), UniProt Q8X9M0, EC 6.3.4.5
  L-citrulline + L-aspartate + ATP = 2-(N(omega)-L-arginino)succinate + AMP + diphosphate + H(+) [RHEA:10932]
  Location: Cytoplasm
Step 3 of 3: Argininosuccinate lyase, gene argH (Z5518), UniProt Q8X730, EC 4.3.2.1
  2-(N(omega)-L-arginino)succinate = fumarate + L-arginine [RHEA:24020]
  Location: Cytoplasm
  Evidence for the pathway: by sequence model
